Organism: Xanthomonas oryzae pv. oryzae (strain MAFF 311018)

Member: Glycerol-3-phosphate dehydrogenase [NAD(P)+], gene gpsA (XOO3967), UniProt Q2NYA5, EC 1.1.1.94
  dihydroxyacetone phosphate + NADH + H(+) => sn-glycerol 3-phosphate + NAD(+) [RHEA:11092]
  dihydroxyacetone phosphate + NADPH + H(+) => sn-glycerol 3-phosphate + NADP(+) [RHEA:11096]
  Location: Cytoplasm
  Function: Catalyzes the reduction of the glycolytic intermediate dihydroxyacetone phosphate (DHAP) to sn-glycerol 3-phosphate (G3P), the key precursor for phospholipid synthesis.
  Evidence for the pathway: by sequence model

Pathway: glycerophospholipid metabolism (membrane lipid metabolism) in Xanthomonas oryzae pv. oryzae (strain MAFF 311018).
